vias metabolicas (PW124473)

Organism: Homo sapiens
Category: Metabolic

Compounds and other labels in the diagram:
D-Glyceraldehyde 3-phosphate